Pathway: L-valine biosynthesis
Organism: Christiangramia forsetii (strain DSM 17595 / CGMCC 1.15422 / KT0803) (Gramella forsetii)

Class: Amino-acid biosynthesis

Sub-pathway: L-valine from pyruvate
Step 2 of 4: Ketol-acid reductoisomerase (NADP(+)), gene ilvC (GFO_2110), UniProt A0M380, EC 1.1.1.86
  (2R)-2,3-dihydroxy-3-methylbutanoate + NADP(+) = (2S)-2-acetolactate + NADPH + H(+) [RHEA:22068]
  (2R,3R)-2,3-dihydroxy-3-methylpentanoate + NADP(+) = (S)-2-ethyl-2-hydroxy-3-oxobutanoate + NADPH + H(+) [RHEA:13493]
  Cofactors: Mg(2+)
  Evidence for the pathway: by sequence model
